PRPSAP2 (Homo sapiens): relations recorded in Comparative Toxicogenomics Database
Gene-to-gene relations here were derived automatically, often by joining two papers through a shared chemical. They need not mean that one gene acts on the other.

PRPSAP2 has its expression controlled by FGF2 [PMID 37664457]; INS [PMID 28628672].
PRPSAP2 has its state changed by OGA.
PRPSAP2 is affected by (+)-catechin [PMID 24763279]; (-)-epigallocatechin 3-gallate [PMID 22079256]; 2,2',4,4'-Tetrabromodiphenyl ether [PMID 31675489]; 2,4,6-tribromophenol [PMID 31675489]; 2,4-dibromophenyl 2,4,6-tribromophenyl ether [PMID 31675489]; 3,3',5,5'-tetrabromobisphenol A [PMID 31675489]; 3-isobutyl-1-methyl-7H-xanthine [PMID 28628672]; 4,4'-sulfonyldiphenol [PMID 34186270]; FR900359 [PMID 37730182]; Resveratrol [PMID 23557933]; bisphenol A [PMID 31601247, 31675489]; bisphenol F [PMID 28628672]; caffeine [PMID 35688186]; cisplatin [PMID 27392435]; copper(II) sulfate [PMID 19549813]; decabromodiphenyl ether [PMID 31675489]; dexamethasone [PMID 28628672]; enzyme inhibitor [PMID 23301498]; fulvestrant [PMID 31601247]; indometacin [PMID 28628672]; ivermectin [PMID 32959892]; ozone [PMID 35430440]; paracetamol [PMID 22230336, 33387578]; potassium chromate [PMID 22079256]; valproic acid [PMID 25979313].